U2AF1: pathway-derived functional interactions
Reactome functional interaction network. Organism: Homo sapiens.

- U2AF1 acts on [catalysis, same complex, shared input] ACIN1, AQR, BCAS2, BUD13, BUD31, CCAR1, CDC40, CDC5L, CHERP, CRNKL1, CTNNBL1, CWC15, CWC22, CWC27, DDX42, DDX46, DHX15, DHX16, DNAJC8, EIF4A3, GPKOW, HSPA8, ISY1, MFAP1, NXF1, NXF2, NXT1, PHF5A, PLRG1, PNN, PPIE, PPIL1, PPP1R8, PRCC, PRPF19, PRPF38A, PUF60, RBM17, RBM22, RBM5, RBMX2, RNPS1, SAP18, SF3A1, SF3A2, SF3A3, SF3B1, SF3B2, SF3B3, SF3B4, SF3B5, SF3B6, SMNDC1, SNIP1, SNRPA1, SNRPB2, SNRPN, SNW1, TCERG1, U2SURP, UBL5, WBP4, XAB2, ZMAT2.
- U2AF1 acts on [catalysis, shared input] CCDC12, PPIL2, PPIL3, RNF113A, ZNF830.
- U2AF1 acts on and is acted on by [catalysis, same complex, shared input] PQBP1, SNRPB, SNRPD1, SNRPD2, SNRPD3, SNRPE, SNRPF, SNRPG, WBP11.
- U2AF1 is acted on by [activation, shared input] AAAS, NDC1, NUP107, NUP133, NUP153, NUP155, NUP160, NUP188, NUP205, NUP210, NUP214, NUP35, NUP37, NUP42, NUP43, NUP50, NUP54, NUP58, NUP62, NUP85, NUP88, NUP93, NUP98, POM121, POM121C, RAE1, RANBP2, SEC13, SEH1L, TPR.
- U2AF1 is acted on by [catalysis, same complex, shared input] CLP1, CPSF6, CPSF7, NUDT21, PCF11.
- U2AF1 is functionally linked, without direction, to [same complex, shared input] ALYREF, CHTOP, DDX23, DDX39A, DDX39B, DDX5, DHX9, EFTUD2, FUS, GTF2F1, GTF2F2, HNRNPA1, HNRNPA2B1, HNRNPA3, HNRNPC, HNRNPD, HNRNPF, HNRNPH1, HNRNPH2, HNRNPK, HNRNPL, HNRNPM, HNRNPR, HNRNPU, HTATSF1, IK, LSM2, LSM3, LSM4, LSM5, LSM6, LSM7, LSM8, LUC7L3, MTREX, NCBP1, NCBP2, PCBP1, PCBP2, POLDIP3, POLR2A, POLR2B, POLR2C, POLR2D, POLR2E, POLR2F, POLR2G, POLR2H, POLR2I, POLR2J, POLR2K, POLR2L, PPIH, PRP4K, PRPF3, PRPF31, PRPF4, PRPF40A, PRPF6, PRPF8, PTBP1, RBM10, RBM25, RBM39, RBM42, RBM7, RBMX, SARNP, SART1, SF1, SMU1, SNRNP200, SNRNP27, SNRNP40, SNRNP70, SNRPA, SNRPC, SNU13, SRRM1, SRRM2, SRRT, SRSF1, SRSF10, SRSF11, SRSF12, SRSF2, SRSF3, SRSF4, SRSF5, SRSF6, SRSF7, SRSF8, SRSF9, SUGP1, THOC1, THOC2, THOC3, THOC5, THOC6, THOC7, TRA2B, TXNL4A, USP39, YBX1, ZC3H11A.
- U2AF1 is functionally linked, without direction, to [same complex] CASC3, CD2BP2, CPSF1, CPSF2, CPSF3, CPSF4, CSTF1, CSTF2, CSTF2T, CSTF3, CWC25, DHX38, ELAVL1, ELAVL2, FIP1L1, HNRNPA0, HNRNPUL1, MAGOH, MAGOHB, PABPN1, PAPOLA, RBM8A, SLU7, SYMPK, U2AF2, UPF3B, WDR33.